Schematic diagram of EB virus involved in the G1/S transition
Molecular mechanisms of EBV-driven cell cycle progression and oncogenesis. Huali Yin, et al. Med Microbiol Immunol. 2019;208(5):573-583. PMC6746687, F3

A schematic diagram of EB virus involved in the G1/S transition. Epstein–Barr virus infection is an early event in the development of malignancies. The latent proteins and miRNAs encoded by EBV in host cells alone or in combination drive the cell cycle through a variety of pathways. LMP-1 regulates telomerase activity through the p16INK4A/Rb/E2F1 signaling pathway to promote cell immortalization. LMP-2A couples with c-Myc to promote G1/S transition and hyperproliferation of B lymphocytes through promoting the expression of cyclin D and the degradation of p27kip1 at the early stage of oncogenesis. The cell cycle regulatory protein E2F1, the E2F-binding protein ARID3A, and the B-cell-specific transcription factor Oct-2 bind EBNA-1, which are necessary for transcriptional activation. EBNA-1 also enhances expression of LMP-1, and then promotes cell proliferation. The interaction between EBNA-2, EBNA-3C, and c-Myc further activates cyclin D2 and CDK4, then promoting the cell from G1 phase into S phase. EBNA-3A and EBNA-3C down-regulate the expression of p15INK4b, p16INK4a, and p14ARF, thereby inhibiting apoptosis. EBAN-3C can directly bind to p53, to a certain extent, inhibit its transcriptional activity. EBERs can up-regulate Bcl-2 and down-regulate p21cip1 and p27kip1, thereby releasing the inhibition of CDK4 and CDK2 and promoting the cell cycle from G1 phase to S phase. EBV-miR-BHRF1 inhibits apoptosis in B lymphocytes and epithelial cells. EBV-miR-BARTs can target caspase 3, thereby inhibiting apoptosis and increasing the number of cells entering the S phase

Automatic matches of the figure's words to Homo sapiens gene names (unchecked): ATM, ARID3A, CDK6, CDK4, PCNA
